Candidate Homo sapiens genes, from OCR of the figure and alias matching: IGHE, RPSA, RPSA2, MAPK3, MAPK1, FCER1A, MS4A2

Caption: Model of possible EGCG signaling pathway for anti-allergic actions through 67LR. The suppression of MRLC phosphorylation through the cell-surface binding to the 67LR contributes to the inhibitory effect of EGCG on the histamine release from basophils. The 67LR also mediates the EGCG-induced suppression of FcεRI expression in basophils by reducing ERK1/2 phosphorylation.
Paper: Green tea polyphenol sensing. Hirofumi TACHIBANA. Proc Jpn Acad Ser B Phys Biol Sci. 2011 Mar 11;87(3):66-80. PMC3066547, F3
Pathway figure: Green tea polyphenol sensing
